ApoE and miR-146 in inflammation and atherosclerosis
Homo sapiens pathway, WikiPathways WP3926
This pathway was inferred from Mus musculus pathway "ApoE and miR-146 in inflammation and atherosclerosis", WP3592 revision 89801, with a 90.0% conversion rate.
Classified as: macrophage; monocyte; disease pathway; atherosclerosis

Apolipoprotein E (ApoE) enhances purine-rich PU-box-binding protein 1 (PU.1)-dependent miR-146a transcription to suppress nuclear factor-κB (NF-κB)-driven monocyte and macrophage activation and thereby inflammation and atherosclerosis.

Environmental ligands of toll-like receptors (TLRs), including lipopolysaccharide (LPS) and oxidized low-density lipoprotein (oxLDL), caused by hyperlipidemia provoke inflammatory signaling in monocytes and macrophages resulting in NF-κB activation. Gene transcription from NF-κB activity results in the production of inflammatory mediators, including proatherogenic cytokines. It also results in the production of primary miR-146a (pri-miR-146a) that is subsequently processed into mature miR-146a that silences the expression of key TLR-adaptor molecules interleukin-1 receptor-associated kinase 1 (IRAK1) and TNF receptor-associated factor 6 (TRAF6). The production of miR-146a thereby serves as a regulatory feedback loop to suppress NF-κB activity and resolve inflammation. Findings from our study identified that cellular apoE expression contributes to amplify this regulatory feedback loop by increasing PU.1-dependent transcription of pri-miR-146a and thereby mature miR-146a production.

Proteins on this pathway have targeted assays available via the CPTAC Assay Portal.

Steps of the pathway (the order is not curated; it follows the arrows of the diagram):
1. Lipopolysaccharide binds TLR4
2. TLR4 binds (IRAK1, TRAF6)
3. (IRAK1, TRAF6) -> RELA {P}
4. ox-LDL binds TLR2
5. TLR2 binds (IRAK1, TRAF6)
6. HDL -> HDL (promoted by APOE; PMID 30101215)
7. APOE -> SPI1
8. SPI1 drives transcription or translation of pri-miR-146a
9. pri-miR-146a => pre-miR-146a [nucleus]
10. pre-miR-146a [nucleus] => pre-miR-146a
11. pre-miR-146a => MIR146A
12. MIR146A -| (IRAK1, TRAF6)
13. (NFKB2, RELA {P}) => (RELA {P}, NFKB2)
14. (RELA {P}, NFKB2) drives transcription or translation of Cytokine genes [nucleus]
15. (RELA {P}, NFKB2) drives transcription or translation of pri-miR-146a
16. Cytokine genes [nucleus] -> Monocyte and macrophage activation [nucleus]

Gene products (9): NFKB2, APOE, RELA, MIR146A, SPI1, IRAK1, TLR4, TRAF6, TLR2

Small molecules: Lipopolysaccharide, HDL, ox-LDL

Diagram labels: Nucleus
References:
- Raffai RL (2018) MicroRNA-146a& hematopoiesis: friend or foe in atherosclerosis. Noncoding RNA Investig. PMID 30101215
- Li K et al. (2015) Apolipoprotein E enhances microRNA-146a in monocytes and macrophages to suppress nuclear factor-κB-driven inflammation and atherosclerosis. Circ Res. PMID 25904598